DDT degradation in Zea mays
Subsystem of Published model iRS1563, a genome-scale metabolic model of Zea mays. It holds 5 reactions and 8 genes.
The model file names no subsystems; reactions are grouped by the subsystem or pathway that their identifiers have in BiGG, VMH, KEGG or MetaCyc, so a group may be only a fragment of its pathway.

1. rxn03677
   Bis(4'-chlorophenyl)acetate -> CO + Bis(4'-chlorophenyl)methane  (cytoplasm)

2. rxn03785
   Oxygen + 1,1,1-Trichloro-2,2-bis(4-chlorophenyl)ethane -> cis-2,3-Dihydrodiol 1,1,1-Trichloro-2,2-bis(4'-chlorophenyl)ethane  (cytoplasm)
   Genes: LOC100273311 or LOC100274119 or GRMZM2G469150 or LOC100273311 or LOC100273311

3. rxn03567
   NAD+ + cis-2,3-Dihydrodiol 1,1,1-Trichloro-2,2-bis(4'-chlorophenyl)ethane -> NADH + H+ + 2,3-Dihydroxy 1,1,1-Trichloro-2,2-bis(4'-chlorophenyl)ethane  (cytoplasm)
   Genes: (LOC100383438 and LOC103641531) or LOC100279491

4. rxn03570
   Oxygen + 2,3-Dihydroxy 1,1,1-Trichloro-2,2-bis(4'-chlorophenyl)ethane <-> H+ + 6-Oxo-2-hydroxy-7-(4'-chlorophenyl)-3,8,8,8-tetrachloroocta-2E,4E-  (cytoplasm)
   Genes: AC203966.5_FG005 or AC203966.5_FG005 or AC203966.5_FG005

5. rxn03568
   NADP+ + cis-2,3-Dihydrodiol 1,1,1-Trichloro-2,2-bis(4'-chlorophenyl)ethane -> NADPH + H+ + 2,3-Dihydroxy 1,1,1-Trichloro-2,2-bis(4'-chlorophenyl)ethane  (cytoplasm)
   Genes: LOC100279998

Genes: AC203966.5_FG005, LOC100383438, LOC103641531, LOC100279491, LOC100279998, LOC100273311, LOC100274119, GRMZM2G469150